Ligand: arpromidine
Type: synthetic organic

Targets:
H1 receptor [HRH1] (antagonist; pKi 6.5; human; PMID 16394198, 12626648)
H2 receptor [HRH2] (agonist, full agonist; pKi 6.3-8.0; human; PMID 16394198)